ENO1: innate immunity interactions
Curated in InnateDB. Organism: Homo sapiens.

- EED physically associates with ENO1 (physical association). anti bait coimmunoprecipitation, epithelial cell, prostate gland, PMID 24457600